Hydroxyeicosatrienoates

SwissLipids class SLM:000508846.
Parent class: Eicosanoid derivatives
ChEBI: CHEBI:133539
Lipid structures in the class: 11